Organism: Homo sapiens
Source: CORUM
Cell line: in vitro
Purification: coimmunoprecipitation; molecular sieving
Reference: PMID 19805286

Subunits (1):
- CA9 (carbonic anhydrase 9): Carbonic anhydrase 9; 2 copies

Complex: CA9 homodimer
Carbonic anhydrase 9 (CA IX) is a unique member of the carbonic anhydrase protein family. Beyond its classical role in pH regulation, it has been implicated in processes such as cell proliferation, cell adhesion, and tumorigenesis. Size exclusion experiments demonstrate the simultaneous presence of a protein monomer and dimer of CA9. Most human carbonic anhydrases (except CA6, CA9 and CA12) exist in monomeric forms (PMID: 23137351).
Functions: plasma membrane; one-carbon metabolic process; regulation of pH
Disease: Carbonic anhydrase 9 (CA IX) is a plasma membrane-associated member of the alpha-carbonic anhydrase enzyme family, playing a key role in the acidification of solid tumors. It serves as a marker of tumor hypoxia and a prognostic factor in various human cancers. Aberrant upregulation of CA9 expression under chronic hypoxic conditions and during the progression of diverse carcinomas contributes to tumorigenesis through at least two mechanisms: pH regulation and the modulation of cell adhesion (PMID: 19805286).
Drugs: Clinically used compounds, such as acetazolamide, methazolamide, dichlorophenamide, dorzolamide, brinzolamide, topiramate, sulpiride, and indisulam, or the orphan drug benzolamide, show effective human CA9 inhibitory activity (PMID: 17228881). Using in vitro enzyme inhibition experiments, it was shown that ethoxzolamide inhibits the activity of the CA9 homodimer (PMID: 17228881).
